Pathway figure: Upregulation of calcium signaling and cell growth events in MCs by ES
Paper: Electrical Stimulation Induces Retinal Müller Cell Proliferation and Their Progenitor Cell Potential. Sam Enayati, et al. Cells. 2020 Mar;9(3):781. PMC7140850, Figure 4

Caption: Upregulation of calcium signaling and cell growth events in MCs by ES. (A) Kyoto Encyclopedia of Genes and Genomes (KEGG) analysis showing the top three, particularly Ca2+-mediated signaling pathway, identified with a high number of genes changed upon ES-treatment (showed as numbers on the bars). (B) Schematic summary of ES-induced signaling pathway changes as shown by KEGG pathway analysis of all DEGs showing significant upregulation of the calcium signaling pathway and cell growth while inhibition of NFATc pathway with overlaid predictions. Orange lines predict activation and blue lines indicate inhibition of the downstream signal.
